# MFS transporter, OCT family, solute carrier family 22 (organic cation transporter), member 4/5/21
KEGG ortholog K08202
Symbol: SLC22A4_5_21, OCTN

Pathways
Choline metabolism in cancer (map05231)

Diseases
Disorders of mitochondrial fatty-acid oxidation (H00525)
Rheumatoid arthritis (H00630)
Systemic primary carnitine deficiency (H01589)
Disorders of carnitine transport and the carnitine cycle (H02596)

Functional classification
KEGG Orthology (KO) > Brite Hierarchies > Protein families: signaling and cellular processes > Transporters
Transporters > Solute carrier family (SLC) > SLC22: Organic cation/anion/zwitterion transporter
Transporters > Major facilitator superfamily (MFS) > Organic acid transporters > Organic cation transporter (OCT) family

Genes in model organisms
Homo sapiens (human): SLC22A4, SLC22A5
Mus musculus (house mouse): Slc22a5, Slc22a4, Slc22a21
Drosophila melanogaster (fruit fly): Orct2, CG4630, CG6006, CG6126, Orct, CG6356, SLC22A, CG7458, CG8654, CG8925
Caenorhabditis elegans (nematode): oct-1, lelo-2
Arabidopsis thaliana (thale cress): OCT4
Rattus norvegicus (rat): Slc22a5, Slc22a21, Slc22a4
Danio rerio (zebrafish): slc22a5, slc22a4, slc22a21

Cross-references
GO: 0015226
TC: 2.A.1.19.2 2.A.1.19.3 2.A.1.19.36 2.A.1.19.37 2.A.1.19.41

References
Tamai I et al. Cloning and characterization of a novel human pH-dependent organic cation transporter, OCTN1. FEBS Lett 419:107-11 (1997) PMID:9426230
Wu X et al. Functional characteristics and tissue distribution pattern of organic cation transporter 2 (OCTN2), an organic cation/carnitine transporter. J Pharmacol Exp Ther 290:1482-92 (1999)
Klaassen CD and Aleksunes LM. Xenobiotic, bile acid, and cholesterol transporters: function and regulation. Pharmacol Rev 62:1-96 (2010) doi:10.1124/pr.109.002014
Tamai I et al. Molecular and functional characterization of organic cation/carnitine transporter family in mice. J Biol Chem 275:40064-72 (2000) doi:10.1074/jbc.M005340200
Wu X et al. Identity of the F52F12.1 gene product in Caenorhabditis elegans as an organic cation transporter. Biochim Biophys Acta 1418:239-44 (1999) doi:10.1016/s0005-2736(99)00020-6
Taylor CA et al. The Orct gene of Drosophila melanogaster codes for a putative organic cation transporter with six or 12 transmembrane domains. Gene 201:69-74 (1997) PMID:9409773
Engelhart DC et al. Drosophila SLC22 Orthologs Related to OATs, OCTs, and OCTNs Regulate Development and Responsiveness to Oxidative Stress. Int J Mol Sci 21:ijms21062002 (2020) doi:10.3390/ijms21062002
